Pathway figure: Proposed metabolic and hemodynamic changes induced by caloric restriction (CR)
Paper: Ketone Bodies in Neurological Diseases: Focus on Neuroprotection and Underlying Mechanisms. Huajun Yang, et al. Front Neurol. 2019;10:585. PMC6581710, F2

Caption: Proposed metabolic and hemodynamic changes induced by caloric restriction (CR). CR downregulated glucose metabolic pathway but upregulated ketogenic pathway. KBs are converted to acetoacetate (ACA) and then further to acetyl-CoA. The changes in metabolic pathway resulted in enhanced TCA cycle flux and glutamate-glutamine recycling between neurons and glial cells. Elevated CBF might be due to enhanced neuronal activities and increased levels of KBs. βHB, β-hydroxybutyrate; BBB, blood-brain barrier; CAT, carnitine acetyltransferase; GLUT-1, Glucose transporter 1; KBs, Ketone bodies; MCT1, monocarboxylate transporter 1; TCA, tricarboxylic acid.
